Cell cycle pathways in S
Differential selection on gene translation efficiency between the filamentous fungus Ashbya gossypii and yeasts. Huifeng Jiang, et al. BMC Evol Biol. 2008;8:343-343. PMC2632675, Figure 3

Cell cycle pathways in S. cerevisiae. The pathway figure was downloaded from KEGG database. Genes from Group I, II and III were denoted in red, blue and light green, respectively. Genes with dark green were not included in our orthologous matrix because they might be missing from one of the studied species.

Text mining of the figure suggests these Homo sapiens genes: MBP, H1-1, TEN1, DAO
